MNXR161927: Phospholipid: diacylglycerol acyltransferase (16:0/20:5(5Z,8Z,11Z,14Z,17Z)/20:5(5Z,8Z,11Z,14Z,17Z))

Reaction: 1,2-Diacyl-sn-glycerol(16:0/20:5(5Z,8Z,11Z,14Z,17Z)) + Phosphatidylethanolamine(18:1(9Z)/20:5(5Z,8Z,11Z,14Z,17Z)) = Triacylglycerol (16:0/20:5(5Z,8Z,11Z,14Z,17Z)/20:5(5Z,8Z,11Z,14Z,17Z)) + 1-Oleoylglycerophosphoethanolamine (Delta 9)
Not balanced or not checked.
Compounds:
- 1,2-Diacyl-sn-glycerol(16:0/20:5(5Z,8Z,11Z,14Z,17Z)) (MNXM1091517; biggM:12dgr160205n3)
- Phosphatidylethanolamine(18:1(9Z)/20:5(5Z,8Z,11Z,14Z,17Z)) (MNXM1093883; biggM:pe1819Z205n3)
- Triacylglycerol (16:0/20:5(5Z,8Z,11Z,14Z,17Z)/20:5(5Z,8Z,11Z,14Z,17Z)) (MNXM1094184; biggM:tag160205n3205n3)
- 1-Oleoylglycerophosphoethanolamine (Delta 9) (MNXM9584; biggM:peole_hs), C23H46NO7P, charge 0, SMILES CCCCCCCC/C=C/CCCCCCCC(=O)OCC(O)COP(=O)(O)OCCN

The same reaction in each source database:
- BiGG PLDAGAT_PALM_EPA_EPA_PE_13_c (Phospholipid: diacylglycerol acyltransferase (16:0/20:5(5Z,8Z,11Z,14Z,17Z)/20:5(5Z,8Z,11Z,14Z,17Z))): 1-Acyl-sn-glycero-3-phosphoethanolamine (n-C18:1) + Triacylglycerol (16:0/20:5(5Z,8Z,11Z,14Z,17Z)/20:5(5Z,8Z,11Z,14Z,17Z)) = 1,2-Diacyl-sn-glycerol(16:0/20:5(5Z,8Z,11Z,14Z,17Z)) + Phosphatidylethanolamine(18:1(9Z)/20:5(5Z,8Z,11Z,14Z,17Z))
